A drug

Properties
Formula: (C21H29N6O5P)2. C4H4O4
Exact mass: 1068.3984
Mol weight: 1069.00

Efficacy
Antiviral, Reverse transcriptase inhibitor

Diseases
Chronic hepatitis B virus infection

Targets
HBV reverse transcriptase

Pathways of the targets
Viral genome structure (ko03230)
Viral replication (ko03240)
Hepatitis B (ko05161)

Metabolism
Transporter: ABCB1, ABCG2

Class
Antiviral
DG01890  Nucleoside reverse transcriptase inhibitor (NRTI)
DG03107  Anti-HIV agent
DG01656  HIV reverse transcriptase inhibitor
Transporter substrate
DG01665  ABCB1 substrate
DG01913  ABCG2 substrate

The drug described above: Tenofovir alafenamide fumarate (JAN/USAN)
KEGG drug D10605
Also called: Vemlidy (TN)

Classification
Anatomical Therapeutic Chemical (ATC) classification > J ANTIINFECTIVES FOR SYSTEMIC USE > J05 ANTIVIRALS FOR SYSTEMIC USE > J05A DIRECT ACTING ANTIVIRALS > J05AF Nucleoside and nucleotide reverse transcriptase inhibitors > J05AF13 Tenofovir alafenamide
USP drug classification > Antivirals > Anti-hepatitis B (HBV) Agents > Tenofovir
Therapeutic category of drugs in Japan > 6  Agents against pathologic organisms and parasites > 62  Chemotherapeutics > 625  Antivirals > 6250  Antivirals
Drug groups > Antiviral > DG01890  Nucleoside reverse transcriptase inhibitor (NRTI) > DG01223  Tenofovir
Drug groups > Antiviral > DG03107  Anti-HIV agent > DG01656  HIV reverse transcriptase inhibitor > DG01223  Tenofovir
Drug groups > Transporter substrate > DG01665  ABCB1 substrate
Drug groups > Transporter substrate > DG01913  ABCG2 substrate
Drug classes > Antiviral > DG03107  Anti-HIV agent
Antimicrobials > Antivirals > Genome replication inhibitor > HBV reverse transcriptase inhibitor
Antimicrobials abbreviations > Antivirals > Genome replication inhibitor > HBV reverse transcriptase inhibitor
New drug approvals in Japan [br08318.html] > Drugs with new active ingredients
Drug metabolizing enzymes and transporters [br08309.html] > Drug transporters

Comment
Active form of prodrug: Tenofovir
Therapeutic category: 6250
ATC code: J05AF13
Chemical structure group: DG01223
Product (DG01223): D01982<JP/US> D10605<JP/US>
Product (mixture): D10755<JP/US> D10835<JP/US> D10836<JP/US> D11039<JP/US> D11382<JP/US>

Cross-references
CAS: 1392275-56-7
PubChem: 254741567
ChEBI: 90923
